# Autosomal dominant slowed nerve conduction velocity
KEGG disease H02649
Category: Nervous system disease

Autosomal dominant slowed nerve conduction velocity (SNCV) is a rare hereditary neuropathy characterized by thin myelination of peripheral nerves. Mutations in ARHGEF10 have been identified. ARHGEF10 encodes a Rho GEF that is implicated in neural morphogenesis.

Genes:
* ARHGEF10 (Rho guanine nucleotide exchange factor 10)

Classification:
* Human diseases in ICD-11 classification > 08 Diseases of the nervous system > Disorders of nerve root, plexus or peripheral nerves > Hereditary neuropathy > 8C20  Hereditary motor and sensory neuropathy

Cross-references:
* ICD-11: 8C20.Y
* MeSH: C564269
* OMIM: 608236

References:
* Verhoeven K et al. Slowed conduction and thin myelination of peripheral nerves associated with mutant rho Guanine-nucleotide exchange factor 10. Am J Hum Genet 73:926-32 (2003) doi:10.1086/378159
* Chaya T et al. Identification of a negative regulatory region for the exchange activity and characterization of T332I mutant of Rho guanine nucleotide exchange factor 10  (ARHGEF10). J Biol Chem 286:29511-20 (2011) doi:10.1074/jbc.M111.236810
